8-amino-7-oxononanoate biosynthesis II

Organisms with evidence: Bacillus subtilis subsp. subtilis str. 168, Escherichia coli str. K-12 substr. MG1655, Bacillus subtilis
Source: MetaCyc

Reaction steps:
1. a long-chain fatty acyl-[acyl-carrier protein] + 2 reduced flavodoxin + 3 oxygen => a pimeloyl-[acp] + a 1-alkanal + 2 oxidized flavodoxin + 3 H2O + H+ (EC 1.14.14.46; RXN-13834)
   enzyme: pimeloyl-[acp] synthase [Bacillus subtilis], encoded by bioI (BSU30190)
2. a pimeloyl-[acp] + L-alanine + H+ => 8-amino-7-oxononanoate + CO2 + a soluble [acyl-carrier protein] (EC 2.3.1.47; RXN-11484)
   enzyme: 8-amino-7-oxononanoate synthase [Escherichia coli], encoded by bioF (b0776); located in cytosol
   enzyme: 8-amino-7-oxononanoate synthase [Bacillus subtilis], encoded by bioF

Genes (2): bioI, bioF

Identifier: PWY-7147
Synonyms: 8-amino-7-oxononanoate biosynthesis II,7-keto-8-aminopelargonate biosynthesis II
Pathway class: 8-Amino-7-oxononanoate Biosynthesis
Linked pathways: 8-amino-7-oxononanoate -> biotin biosynthesis from 8-amino-7-oxononanoate II
Expected taxonomic range: Bacteria
Key reactions: pimeloyl-[acp] synthase
